Drug: Remternetug (USAN)
KEGG drug D12428

Properties
- Formula: C6434H9910O2020N1710S42
- Exact mass: 144793.3571
- Mol weight: 144882.58
- Type: Peptide Monoclonal antibody
- Sequence: (Heavy chain) EVQLLESGGG LVQPGGSLRL SCAASGFTFS SYPMSWVRQA PGKGLEWVSA ISGSGGSTYY ADSVKGRFTI SRDNSKNTLY LQMNSLRAED TAVYYCAREG GSGSYYNGFD YWGQGTLVTV SSASTKGPSV FPLAPSSKST SGGTAALGCL VKDYFPEPVT VSWNSGALTS GVHTFPAVLQ SSGLYSLSSV VTVPSSSLGT QTYICNVNHK PSNTKVDKKV EPKSCDKTHT CPPCPAPELL GGPSVFLFPP KPKDTLMISR TPEVTCVVVD VSHEDPEVKF NWYVDGVEVH NAKTKPREEQ YNSTYRVVSV LTVLHQDWLN GKEYKCKVSN KALPAPIEKT ISKAKGQPRE PQVYTLPPSR DELTKNQVSL TCLVKGFYPS DIAVEWESNG QPENNYKTTP PVLDSDGSFF LYSKLTVDKS RWQQGNVFSC SVMHEALHNH YTQKSLSLSP G (Light chain) DIQMTQSPST LSASVGDRVT ITCRASQSLG NWLAWYQQKP GKAPKLLIYQ ASTLESGVPS RFSGSGSGTE FTLTISSLQP DDFATYYCQH YKGSFWTFGQ GTKVEIKRTV AAPSVFIFPP SDEQLKSGTA SVVCLLNNFY PREAKVQWKV DNALQSGNSQ ESVTEQDSKD STYSLSSTLT LSKADYEKHK VYACEVTHQG LSSPVTKSFN RGEC (Disulfide bridge: H22-H96, H149-H205, H225-L214, H231-H'231, H234-H'234, H266-H326, H372-H430, H'22-H'96, H'149-H'205, H'225-L'214, H'266-H'326, H'372-H'430, L23-L88, L134-L194, L'23-L'88, L'134-L'194)

Efficacy
- Dementia therapeutic agent

Targets
- Amyloid beta

Comment
- Treatment of Alzheimer's disease

Cross-references
- CAS: 2571940-41-3
- PubChem: 497620841
